# 5-amino-6-(5-phospho-D-ribitylamino)uracil phosphatase YigB (yigB, b3812, UniProt P0ADP0)

Organism: Escherichia coli K-12 MG1655
EC: 3.1.3.104
General function: riboflavin biosynthetic process
Specific function: Catalyzes the dephosphorylation of 5-amino-6-(5-phospho-D-ribitylamino)uracil, and thus could be involved in the riboflavin biosynthesis pathway (PubMed:24123841). Is also able to dephosphorylate flavin mononucleotide (FMN) and other phosphoric acid esters (PubMed:16990279) (PubMed:24123841). YigB is important for the formation of dormant persister cells (PubMed:18519731).

## Reactions
5-Amino-6-(5'-phosphoribitylamino)uracil + Water => Phosphate + 5-Amino-6-ribitylamino uracil

## Metabolites
5-Amino-6-(5'-phosphoribitylamino)uracil; 5-Amino-6-ribitylamino uracil; Phosphate; Water

## Gene Ontology
Function: 5-amino-6-(5-phosphoribitylamino)uracil phosphatase activity; dephosphorylation; dormancy process; magnesium ion binding; phosphatase activity; riboflavin biosynthetic process